A compound

[Properties]
* Formula: C24H26O7
* Exact mass: 426.1679
* Mol weight: 426.46

[Classification]
* Phytochemical compounds > Phenylpropanoids > Coumarins > Coumarins

Name of this compound: Disenecionyl cis-khellactone
KEGG compound C09261

[Cross-references]
* CAS: 54676-88-9
* PubChem: 11452
* ChEBI: 4656
* KNApSAcK: C00002469
* J-GLOBAL: J89.889I
